Pathway: flavonoid biosynthesis
Organism: Chrysanthemum morifolium (Florist's daisy) (Dendranthema grandiflorum)

Class: Secondary metabolite biosynthesis

Member: Chalcone--flavanone isomerase 1, gene CHI1, UniProt A1E260, EC 5.5.1.6
  a chalcone = a flavanone.
Member: Chalcone--flavanone isomerase 2, gene CHI2, UniProt A1E261, EC 5.5.1.6
  a chalcone = a flavanone.
